One subsystem of iLB1027_lipid, a genome-scale metabolic model of Phaeodactylum tricornutum CCAP 1055/1: 1 reaction.

Boundary reactions, cytosol, both ways: Asn X Ser FSLASH Thr l.

Subsystem: Intracellular source/sink